Ceramides show a discriminative accumulation in VAT
Distinct infrastructure of lipid networks in visceral and subcutaneous adipose tissues in overweight humans. Anish Zacharia, et al. Am J Clin Nutr. 2020 Oct;112(4):979-990. PMC7528551, F3

Ceramides show a discriminative accumulation in VAT. (A) A metabolic map of the sphingolipid pathway [modified from the KEGG pathway ()]. The gene expression of enzymes of the pathway, as found in the GTEx database, is shown as rectangles and the relative lipid accumulation in the main dataset is shown as circles. (B–E) The accumulation of sphingolipid groups found by our lipidomics study. Blue lines represent a change of ≥10% in the SAT:VAT ratio. Red lines represent a change of ≤ −10% in the SAT:VAT ratio. Black lines represent a similar accumulation ±10%. n = 17; error bars represent SEMs; 1-tailed paired t test. KEGG, Kyoto Encyclopedia of Genes and Genomes; SAT, subcutaneous adipose tissue; VAT, visceral adipose tissue.

Text mining of the figure suggests these Homo sapiens genes: SAT1
